Pathway figure: Mechanism and regulatory pathway of low intraprostatic DHT-promoted CD8+ T cell infiltration in BPH prostate tissue
Paper: Low Intraprostatic DHT Promotes the Infiltration of CD8+ T Cells in BPH Tissues via Modulation of CCL5 Secretion. Yu Fan, et al. Mediators Inflamm. 2014;2014:397815. PMC3997870, F5
Possible Homo sapiens genes, matched automatically to the figure's text: CD8A, CD8B, CCL5

Caption: Mechanism and regulatory pathway of low intraprostatic DHT-promoted CD8+ T cell infiltration in BPH prostate tissue. Low intraprostatic DHT level could promote BPH epithelial cells to recruit more CD8+ T cells via upregulation of CCL5 mRNA transcription.
